Bradykinin
Homo sapiens, Comparative Toxicogenomics Database, MeSH D001920

Bradykinin results in decreased expression of mRNA:
- NOS3 (PMID 24839774)

Effects on cell and tissue processes:
- Bradykinin results in increased calcium ion transport, in Respiratory System, Myocytes, Smooth Muscle, Cells, Cultured (PMID 23873842)
- Quercetin inhibits the reaction [Bradykinin results in increased calcium ion transport], in Respiratory System, Myocytes, Smooth Muscle, Cells, Cultured (PMID 23873842)
- Bradykinin results in increased inositol phosphate biosynthetic process, in Respiratory System, Myocytes, Smooth Muscle, Cells, Cultured (PMID 23873842)
- Quercetin inhibits the reaction [Bradykinin results in increased inositol phosphate biosynthetic process], in Respiratory System, Myocytes, Smooth Muscle, Cells, Cultured (PMID 23873842)
- Bradykinin results in increased nitric oxide biosynthetic process, in Endothelial Progenitor Cells, Human Umbilical Vein Endothelial Cells (PMID 24839774)
- NG-Nitroarginine Methyl Ester inhibits the reaction [Bradykinin results in increased nitric oxide biosynthetic process], in Endothelial Progenitor Cells, Human Umbilical Vein Endothelial Cells (PMID 24839774)
- Bradykinin results in increased vasodilation, in Forearm (PMID 11518845)
- lacidipine promotes the reaction [Bradykinin results in increased vasodilation], in Forearm (PMID 11518845)
